Operon: argC to argF operon
Species: Bacillus subtilis 168
Database: SubtiWiki

Genes in order:
1. argC (BSU_11190): N-acetyl-g-glutamyl-phosphate reductase
2. argJ (BSU_11200): N-acetylglutamate synthase
3. argB (BSU_11210): N-acetylglutamate 5-phosphotransferase (a.k.a. acetylglutamate kinase)
4. argD (BSU_11220): acetylornithine transaminase
5. carA (BSU_11230): carbamoyl-P transferase (arginine) (subunit A)
6. carB (BSU_11240): carbamoyl-P transferase (arginine) (subunit B)
7. argF (BSU_11250): ornithine carbamoyltransferase

Repressed by: ahrC, codY
Unknown: rnpM
Sigma factor: sigA
